iEC042_1314: Biomass and maintenance functions
Organism: Escherichia coli 042
4 reactions and 2 genes.

- 0.000223 10-Formyltetrahydrofolate [cytosol] + 0.000223 2-Demethylmenaquinol 8 [cytosol] + 2.5e-05 [2Fe-2S] iron-sulfur cluster [cytosol] + 0.000248 [4Fe-4S] iron-sulfur cluster [cytosol] + 0.000223 5-Methyltetrahydrofolate [cytosol] + 0.000279 Acetyl-CoA [cytosol] + 0.000223 Adenosylcobalamin [cytosol] + 0.499149 L-Alanine [cytosol] + 0.000223 S-Adenosyl-L-methionine [cytosol] + 0.28742 L-Arginine [cytosol] + 0.234232 L-Asparagine [cytosol] + 0.234232 L-Aspartate [cytosol] + 54.12 ATP [cytosol] + 0.000116 Bis-molybdopterin guanine dinucleotide [cytosol] + 2e-06 Biotin [cytosol] + 0.004952 Calcium [cytosol] + 0.000223 Chorismate [cytosol] + 0.004952 Chloride [cytosol] + 0.002944 Cardiolipin (tetrahexadecanoyl, n-C16:0) [periplasm] + 0.00229 Cardiolipin (tetrahexadec-9-enoyl, n-C16:1) [periplasm] + 0.00118 Cardiolipin (tetraoctadec-11-enoyl, n-C18:1) [periplasm] + 0.000168 CoA [cytosol] + 2.4e-05 Co2+ [cytosol] + 0.008151 Core oligosaccharide lipid A [extracellular space] + 0.129799 CTP [cytosol] + 0.000674 Copper [cytosol] + 0.088988 L-Cysteine [cytosol] + 0.024805 DATP [cytosol] + 0.025612 DCTP [cytosol] + 0.025612 DGTP [cytosol] + 0.024805 DTTP [cytosol] + 0.000223 Enterochelin [cytosol] + 0.000223 FAD [cytosol] + 0.006388 Fe2+ [cytosol] + 0.007428 Iron (Fe3+) [cytosol] + 0.255712 L-Glutamine [cytosol] + 0.255712 L-Glutamate [cytosol] + 0.595297 Glycine [cytosol] + 0.154187 Glycogen [cytosol] + 0.000223 Reduced glutathione [cytosol] + 0.209121 GTP [cytosol] + 48.7529 H2O [cytosol] + 0.000223 Heme O [cytosol] + 0.092056 L-Histidine [cytosol] + 0.282306 L-Isoleucine [cytosol] + 0.18569 Potassium [cytosol] + 0.437778 L-Leucine [cytosol] + 3e-06 Lipoate (protein bound) [cytosol] + 0.333448 L-Lysine [cytosol] + 3.1e-05 Malonyl CoA [cytosol] + 0.149336 L-Methionine [cytosol] + 0.008253 Magnesium [cytosol] + 0.000223 5,10-Methylenetetrahydrofolate [cytosol] + 0.000658 Manganese [cytosol] + 7e-06 Molybdate [cytosol] + 7e-06 Molybdopterin cytosine dinucleotide [cytosol] + 7e-06 Molybdopterin guanine dinucleotide [cytosol] + 0.000223 Menaquinol 8 [cytosol] + 0.001345 Two linked disacharide tripeptide murein units (uncrosslinked, middle of chain) [periplasm] + 0.000605 Two disacharide linked murein units, tripeptide crosslinked tetrapeptide (A2pm->D-ala) (middle of chain) [periplasm] + 0.005381 Two linked disacharide tetrapeptide murein units (uncrosslinked, middle of chain) [periplasm] + 0.005448 Two disacharide linked murein units, tetrapeptide corsslinked tetrapeptide (A2pm->D-ala) (middle of chain) [periplasm] + 0.000673 Three disacharide linked murein units (tetrapeptide crosslinked tetrapeptide (A2pm->D-ala) & tetrapeptide corsslinked tetrapeptide (A2pm->D-ala)) (middle of chain) [periplasm] + 0.001787 NAD+ [cytosol] + 4.5e-05 NADH [cytosol] + 0.000112 NADP+ [cytosol] + 0.000335 NADPH [cytosol] + 0.012379 Ammonium [cytosol] + 0.000307 Nickel [cytosol] + 0.012366 Phosphatidylethanolamine (dihexadecanoyl, n-C16:0) [cytosol] + 0.031798 Phosphatidylethanolamine (dihexadecanoyl, n-C16:0) [periplasm] + 0.009618 Phosphatidylethanolamine (dihexadec-9enoyl, n-C16:1) [cytosol] + 0.024732 Phosphatidylethanolamine (dihexadec-9enoyl, n-C16:1) [periplasm] + 0.004957 Phosphatidylethanolamine (dioctadec-11-enoyl, n-C18:1) [cytosol] + 0.012747 Phosphatidylethanolamine (dioctadec-11-enoyl, n-C18:1) [periplasm] + 0.005707 Phosphatidylglycerol (dihexadecanoyl, n-C16:0) [cytosol] + 0.004892 Phosphatidylglycerol (dihexadecanoyl, n-C16:0) [periplasm] + 0.004439 Phosphatidylglycerol (dihexadec-9-enoyl, n-C16:1) [cytosol] + 0.003805 Phosphatidylglycerol (dihexadec-9-enoyl, n-C16:1) [periplasm] + 0.002288 Phosphatidylglycerol (dioctadec-11-enoyl, n-C18:1) [cytosol] + 0.001961 Phosphatidylglycerol (dioctadec-11-enoyl, n-C18:1) [periplasm] + 0.180021 L-Phenylalanine [cytosol] + 0.000223 Protoheme [cytosol] + 0.214798 L-Proline [cytosol] + 0.03327 Putrescine [cytosol] + 0.000223 Pyridoxal 5'-phosphate [cytosol] + 0.000223 Ubiquinol-8 [cytosol] + 0.000223 Riboflavin [cytosol] + 0.209684 L-Serine [cytosol] + 0.000223 Siroheme [cytosol] + 0.004126 Sulfate [cytosol] + 0.006744 Spermidine [cytosol] + 9.8e-05 Succinyl-CoA [cytosol] + 0.000223 5,6,7,8-Tetrahydrofolate [cytosol] + 0.000223 Thiamine diphosphate [cytosol] + 0.246506 L-Threonine [cytosol] + 0.055234 L-Tryptophan [cytosol] + 0.133993 L-Tyrosine [cytosol] + 5.5e-05 Undecaprenyl diphosphate [cytosol] + 0.140101 UTP [cytosol] + 0.411184 L-Valine [cytosol] + 0.000324 Zinc [cytosol] => 53.95 ADP [cytosol] + 53.95 H+ [cytosol] + 53.9459 Phosphate [cytosol] + 0.749831 Diphosphate [cytosol]. E. coli biomass objective function (iJO1366) - WT - with 53.95 GAM estimate, no gene assigned.
- 0.000223 10-Formyltetrahydrofolate [cytosol] + 2.6e-05 [2Fe-2S] iron-sulfur cluster [cytosol] + 0.000223 2-Octaprenyl-6-hydroxyphenol [cytosol] + 0.00026 [4Fe-4S] iron-sulfur cluster [cytosol] + 0.513689 L-Alanine [cytosol] + 0.000223 S-Adenosyl-L-methionine [cytosol] + 0.295792 L-Arginine [cytosol] + 0.241055 L-Asparagine [cytosol] + 0.241055 L-Aspartate [cytosol] + 54.1248 ATP [cytosol] + 0.000122 Bis-molybdopterin guanine dinucleotide [cytosol] + 2e-06 Biotin [cytosol] + 0.005205 Calcium [cytosol] + 0.005205 Chloride [cytosol] + 0.000576 CoA [cytosol] + 2.5e-05 Co2+ [cytosol] + 0.133508 CTP [cytosol] + 0.000709 Copper [cytosol] + 0.09158 L-Cysteine [cytosol] + 0.026166 DATP [cytosol] + 0.027017 DCTP [cytosol] + 0.027017 DGTP [cytosol] + 0.026166 DTTP [cytosol] + 0.000223 FAD [cytosol] + 0.006715 Fe2+ [cytosol] + 0.007808 Iron (Fe3+) [cytosol] + 0.26316 L-Glutamine [cytosol] + 0.26316 L-Glutamate [cytosol] + 0.612638 Glycine [cytosol] + 0.215096 GTP [cytosol] + 48.6015 H2O [cytosol] + 0.094738 L-Histidine [cytosol] + 0.290529 L-Isoleucine [cytosol] + 0.195193 Potassium [cytosol] + 0.019456 KDO(2)-lipid IV(A) [extracellular space] + 0.450531 L-Leucine [cytosol] + 0.343161 L-Lysine [cytosol] + 0.153686 L-Methionine [cytosol] + 0.008675 Magnesium [cytosol] + 0.000223 5,10-Methylenetetrahydrofolate [cytosol] + 0.000691 Manganese [cytosol] + 7e-06 Molybdate [cytosol] + 0.013894 Two disacharide linked murein units, pentapeptide crosslinked tetrapeptide (A2pm->D-ala) (middle of chain) [periplasm] + 0.001831 NAD+ [cytosol] + 0.000447 NADP+ [cytosol] + 0.013013 Ammonium [cytosol] + 0.000323 Nickel [cytosol] + 0.017868 Phosphatidylethanolamine (dihexadecanoyl, n-C16:0) [cytosol] + 0.045946 Phosphatidylethanolamine (dihexadecanoyl, n-C16:0) [periplasm] + 0.054154 Phosphatidylethanolamine (dihexadec-9enoyl, n-C16:1) [cytosol] + 0.02106 Phosphatidylethanolamine (dihexadec-9enoyl, n-C16:1) [periplasm] + 0.185265 L-Phenylalanine [cytosol] + 0.000223 Protoheme [cytosol] + 0.221055 L-Proline [cytosol] + 0.000223 Pyridoxal 5'-phosphate [cytosol] + 0.000223 Riboflavin [cytosol] + 0.215792 L-Serine [cytosol] + 0.000223 Siroheme [cytosol] + 0.004338 Sulfate [cytosol] + 0.000223 5,6,7,8-Tetrahydrofolate [cytosol] + 0.000223 Thiamine diphosphate [cytosol] + 0.253687 L-Threonine [cytosol] + 0.056843 L-Tryptophan [cytosol] + 0.137896 L-Tyrosine [cytosol] + 5.5e-05 Undecaprenyl diphosphate [cytosol] + 0.144104 UTP [cytosol] + 0.423162 L-Valine [cytosol] + 0.000341 Zinc [cytosol] => 53.95 ADP [cytosol] + 53.95 H+ [cytosol] + 53.9457 Phosphate [cytosol] + 0.773903 Diphosphate [cytosol]. E. coli biomass objective function (iJO1366) - core - with 53.95 GAM estimate, no gene assigned.
- ATP + H2O => ADP + H+ + Phosphate in the cytosol. ATP maintenance requirement (EC 3.6.1.5, 3.6.3.34, 3.6.3.20, 3.6.3.53, 3.6.3.8, 3.6.3.32, 3.6.4.12, 3.6.3.48, 3.6.3.40, 3.6.3.9, 3.6.3.23, 3.6.3.22, 3.6.3.54, 3.6.3.1, 3.6.1.8, 3.6.3.29, 3.6.3.17, 3.6.3.50, 3.6.3.39, 3.6.3.19, 3.6.3.4, 3.6.3.35, 3.6.3.16, 3.6.4.4, 3.6.3.37, 3.6.4.8, 3.6.3.31, 3.6.3.6, 3.6.4.5, 3.6.3.52, 3.6.3.2, 3.6.3.14, 3.6.3.51, 3.6.3.25, 3.6.3.38, 3.6.3.33, 3.6.3.43, 3.6.4.10, 3.6.4.13, 3.6.3.3, 3.6.3.10, 3.6.3.24, 3.6.3.44, 3.6.3.15, 3.6.3.5, 3.6.1.3, 3.6.1.15, 3.6.4.2, 3.6.4.3, 3.6.3.42, 3.6.3.11, 3.6.3.28, 3.6.3.30, 3.6.4.1, 3.6.4.11, 3.6.3.47, 3.6.4.6, 3.6.3.36, 3.6.3.21, 3.6.3.12, 3.6.3.18, 3.6.3.26, 3.6.3.27, 3.6.3.7, 3.6.4.9, 3.6.4.7, 3.6.3.46, 3.6.3.41, 3.6.3.49), no gene assigned.
- ATP + H2O => ADP + H+ + Phosphate in the cytosol. Nucleoside-triphosphatase (ATP) (EC 3.6.1.5, 3.6.3.34, 3.6.3.20, 3.6.3.53, 3.6.3.8, 3.6.3.32, 3.6.4.12, 3.6.3.48, 3.6.3.40, 3.6.3.9, 3.6.3.23, 3.6.3.22, 3.6.3.54, 3.6.3.1, 3.6.1.8, 3.6.3.29, 3.6.3.17, 3.6.3.50, 3.6.3.39, 3.6.3.19, 3.6.3.4, 3.6.3.35, 3.6.3.16, 3.6.4.4, 3.6.3.37, 3.6.4.8, 3.6.3.31, 3.6.3.6, 3.6.4.5, 3.6.3.52, 3.6.3.2, 3.6.3.14, 3.6.3.51, 3.6.3.25, 3.6.3.38, 3.6.3.33, 3.6.3.43, 3.6.4.10, 3.6.4.13, 3.6.3.3, 3.6.3.10, 3.6.3.24, 3.6.3.44, 3.6.3.15, 3.6.3.5, 3.6.1.3, 3.6.1.15, 3.6.4.2, 3.6.4.3, 3.6.3.42, 3.6.3.11, 3.6.3.28, 3.6.3.30, 3.6.4.1, 3.6.4.11, 3.6.3.47, 3.6.4.6, 3.6.3.36, 3.6.3.21, 3.6.3.12, 3.6.3.18, 3.6.3.26, 3.6.3.27, 3.6.3.7, 3.6.4.9, 3.6.4.7, 3.6.3.46, 3.6.3.41, 3.6.3.49), encoded by hscC or engC.

Genes: hscC, engC